A lipid-related gene of Escherichia coli K-12 (LIPID MAPS Proteome Database).

Summary: GDP-fucose synthase is a bifunctional enzyme that catalyzes the two-step synthesis of GDP-fucose from GDP-4-dehydro-6-deoxy-D-mannose via a GDP-4-dehydro-6-L-deoxygalactose intermediate . [More information is available at EcoCyc: EG11788].
Biophysicochemical Properties: Kinetic parameters: KM=9 uM for NADPH {ECO:0000269 PubMed:10480878, ECO:0000269 PubMed:11021971}; KM=109 uM for NADH {ECO:0000269 PubMed:10480878, ECO:0000269 PubMed:11021971}; KM=29 uM for GDP-4-keto-6-deoxymannose {ECO:0000269 PubMed:10480878, ECO:0000269 PubMed:11021971}; Vmax=363.5 umol/min/mg enzyme {ECO:0000269 PubMed:10480878, ECO:0000269 PubMed:11021971}; pH dependence: Optimum pH is 6-6.5. {ECO:0000269 PubMed:10480878, ECO:0000269 PubMed:11021971};
Catalytic Activity: GDP-beta-L-fucose + NADP(+) = GDP-4-dehydro-6- deoxy-alpha-D-mannose + NADPH. {ECO:0000255 HAMAP-Rule:MF_00956, ECO:0000269 PubMed:10480878, ECO:0000269 PubMed:11021971, ECO:0000269 PubMed:9473059}.
Enzyme Regulation: Subject to product inhibition by NADP and GDP- fucose. {ECO:0000269 PubMed:10480878}.
Function: Catalyzes the two-step NADP-dependent conversion of GDP- 4-dehydro-6-deoxy-D-mannose to GDP-fucose, involving an epimerase and a reductase reaction. {ECO:0000255 HAMAP-Rule:MF_00956, ECO:0000269 PubMed:10480878, ECO:0000269 PubMed:11021971, ECO:0000269 PubMed:9473059}.
Pathway: Exopolysaccharide biosynthesis; colanic acid biosynthesis. {ECO:0000269 PubMed:9473059}.
Pathway: Nucleotide-sugar biosynthesis; GDP-L-fucose biosynthesis via de novo pathway; GDP-L-fucose from GDP-alpha-D-mannose: step 2/2. {ECO:0000255 HAMAP-Rule:MF_00956, ECO:0000269 PubMed:9473059}.
Similarity: Belongs to the NAD(P)-dependent epimerase/dehydratase family. Fucose synthase subfamily. {ECO:0000255 HAMAP- Rule:MF_00956}.
Subcellular Location: Cytoplasm.
Subunit: Homodimer. {ECO:0000269 PubMed:11021971, ECO:0000269 PubMed:9817848, ECO:0000269 PubMed:9862812}.
KEGG pathways: Amino sugar and nucleotide sugar metabolism; Fructose and mannose metabolism; Metabolic pathways
BioCyc pathways: colanic acid building blocks biosynthesis; GDP-L-fucose biosynthesis I (from GDP-D-mannose); superpathway of GDP-mannose-derived O-antigen building blocks biosynthesis
GO function: GDP-L-fucose synthase activity (IDA); isomerase activity (IEA); NADP+ binding (IEA)
GO process: colanic acid biosynthetic process (IEA); 'de novo' GDP-L-fucose biosynthetic process (IEA)
GO component: cytoplasm (IEA)
Domains: GDP_fucose_synth; NAD(P)-binding domain; NAD-dependent epimerase/dehydratase, N-terminal domain

The entry described above is wcaG, bifunctional GDP-fucose synthetase: GDP-4-dehydro-6-deoxy-D-mannose epimerase/ GDP-4-dehydro-6-L-deoxygalactose reductase (Escherichia coli K-12).